# BGLF5+UBC
Organism: Homo sapiens
Identifier: complex of P03217_P0CG48

Regulation collected from pathway and interaction resources:
ADRM1+PSMA1+PSMA2+PSMA3+PSMA4+PSMA5+PSMA6+PSMA7+PSMB1+PSMB2+PSMB3+PSMB4+PSMB5+PSMB6+PSMB7+PSMC1+PSMC2+PSMC3+PSMC4+PSMC5+PSMC6+PSMD1+PSMD11+PSMD12+PSMD13+PSMD14+PSMD2+PSMD3+PSMD4+PSMD6+PSMD7+PSMD8+SEM1 complex inhibits BGLF5+UBC [SIGNOR; PMID 15571818]